Pathway: dTTP biosynthesis
Organism: Geobacillus kaustophilus (strain HTA426)

Class: Pyrimidine metabolism

Member: Thymidylate synthase, gene thyA (GK1776), UniProt Q5KZ25, EC 2.1.1.45
  dUMP + (6R)-5,10-methylene-5,6,7,8-tetrahydrofolate = 7,8-dihydrofolate + dTMP [RHEA:12104]
  Location: Cytoplasm
  Function: Catalyzes the reductive methylation of 2'-deoxyuridine-5'-monophosphate (dUMP) to 2'-deoxythymidine-5'-monophosphate (dTMP) while utilizing 5,10-methylenetetrahydrofolate (mTHF) as the methyl donor and reductant in the reaction, yielding dihydrofolate (DHF) as a by-product. This enzymatic reaction provides an intracellular de novo source of dTMP, an essential precursor for DNA biosynthesis.
  Evidence for the pathway: by sequence model
